Curated chemical-gene interactions, Comparative Toxicogenomics Database
Organism: Homo sapiens

The compound results in decreased expression of mRNA:
- CCL20, CD274, CSF2, CSF3, CTLA4, CXCL12, CXCL5, EGFR, HLA-A, HLA-B, IFNG, IL10, IL12A, IL12B, IL13, IL4, NOS2, PDCD1, SPP1, STAT3, TGFB1, TLR4, TNF (PMID 31505164)

The compound results in increased expression of mRNA:
- CYP1B1, EGF, IGF1, IL15, IL1A, IL1B, IL23A, IL6, PTGS2, STAT3 (PMID 31505164)

The compound affects the expression of mRNA:
- CXCL8, TLR2, TLR3 (PMID 31505164)

The compound results in increased secretion of protein:
- IL6, VEGFA (PMID 31505164)

Interactions in context:
- [6,2',4'-trimethoxyflavone co-treated with the compound] results in decreased expression of CCL2 mRNA (PMID 31505164)
- [6,2',4'-trimethoxyflavone co-treated with the compound] results in decreased expression of CCL20 mRNA (PMID 31505164)
- [6,2',4'-trimethoxyflavone co-treated with the compound] results in decreased expression of CSF2 mRNA (PMID 31505164)
- [6,2',4'-trimethoxyflavone co-treated with the compound] results in increased expression of CSF3 mRNA (PMID 31505164)
- [6,2',4'-trimethoxyflavone co-treated with the compound] results in decreased expression of CTLA4 mRNA (PMID 31505164)
- [6,2',4'-trimethoxyflavone co-treated with the compound] results in decreased expression of CXCL12 mRNA (PMID 31505164)
- [6,2',4'-trimethoxyflavone co-treated with the compound] results in increased expression of CXCL5 mRNA (PMID 31505164)
- [6,2',4'-trimethoxyflavone co-treated with the compound] affects the expression of CXCL8 mRNA (PMID 31505164)
- 6,2',4'-trimethoxyflavone inhibits the reaction [the compound results in increased expression of CYP1B1 mRNA] (PMID 31505164)
- [6,2',4'-trimethoxyflavone co-treated with the compound] affects the expression of EGF mRNA (PMID 31505164)
- [6,2',4'-trimethoxyflavone co-treated with the compound] results in increased expression of EGFR mRNA (PMID 31505164)
- [6,2',4'-trimethoxyflavone co-treated with the compound] results in decreased expression of HLA-A mRNA (PMID 31505164)
- [6,2',4'-trimethoxyflavone co-treated with the compound] results in decreased expression of HLA-B mRNA (PMID 31505164)
- [6,2',4'-trimethoxyflavone co-treated with the compound] results in increased expression of IDO1 mRNA (PMID 31505164)
- [6,2',4'-trimethoxyflavone co-treated with the compound] results in decreased expression of IFNG mRNA (PMID 31505164)
- [6,2',4'-trimethoxyflavone co-treated with the compound] results in increased expression of IGF1 mRNA (PMID 31505164)
- [6,2',4'-trimethoxyflavone co-treated with the compound] results in increased expression of IL10 mRNA (PMID 31505164)
- [6,2',4'-trimethoxyflavone co-treated with the compound] affects the expression of IL12A mRNA (PMID 31505164)
- [6,2',4'-trimethoxyflavone co-treated with the compound] results in decreased expression of IL12B mRNA (PMID 31505164)
- [6,2',4'-trimethoxyflavone co-treated with the compound] affects the expression of IL13 mRNA (PMID 31505164)
- [6,2',4'-trimethoxyflavone co-treated with the compound] affects the expression of IL1A mRNA (PMID 31505164)
- [6,2',4'-trimethoxyflavone co-treated with the compound] results in increased expression of IL1B mRNA (PMID 31505164)
- [6,2',4'-trimethoxyflavone co-treated with the compound] affects the expression of IL2 mRNA (PMID 31505164)
- [6,2',4'-trimethoxyflavone co-treated with the compound] results in increased expression of IL23A mRNA (PMID 31505164)
- [6,2',4'-trimethoxyflavone co-treated with the compound] results in increased expression of IL4 mRNA (PMID 31505164)
- [6,2',4'-trimethoxyflavone co-treated with the compound] affects the expression of IL6 mRNA (PMID 31505164)
- [6,2',4'-trimethoxyflavone co-treated with the compound] affects the secretion of IL6 protein (PMID 31505164)
- [6,2',4'-trimethoxyflavone co-treated with the compound] affects the expression of NOS2 mRNA (PMID 31505164)
- [6,2',4'-trimethoxyflavone co-treated with the compound] results in decreased expression of PDCD1 mRNA (PMID 31505164)
- [6,2',4'-trimethoxyflavone co-treated with the compound] results in increased expression of PTGS2 mRNA (PMID 31505164)
- [6,2',4'-trimethoxyflavone co-treated with the compound] affects the expression of SPP1 mRNA (PMID 31505164)
- [6,2',4'-trimethoxyflavone co-treated with the compound] results in increased expression of STAT3 mRNA (PMID 31505164)
- [6,2',4'-trimethoxyflavone co-treated with the compound] results in increased expression of TGFB1 mRNA (PMID 31505164)
- [6,2',4'-trimethoxyflavone co-treated with the compound] results in decreased expression of TLR2 mRNA (PMID 31505164)
- [6,2',4'-trimethoxyflavone co-treated with the compound] results in increased expression of TLR3 mRNA (PMID 31505164)
- [6,2',4'-trimethoxyflavone co-treated with the compound] results in decreased expression of TLR4 mRNA (PMID 31505164)
- [6,2',4'-trimethoxyflavone co-treated with the compound] results in decreased expression of TNF mRNA (PMID 31505164)
- [6,2',4'-trimethoxyflavone co-treated with the compound] affects the secretion of VEGFA protein (PMID 31505164)

Compound: 7-bromoindirubin-3'-oxime (MeSH C514974)
